IL11RA: innate immunity interactions
Curated in InnateDB. Organism: Homo sapiens.

EGR1 interacts with IL11RA (physical association; IL11RA dna). chromatin immunoprecipitation assay, prostate cancer cell line, PMID 19032775
IL11RA physically associates with IL11RA (physical association). coimmunoprecipitation, PMID 8940087
IL11RA physically interacts with IL11 (physical interaction). coimmunoprecipitation, PMID 8940087
IL6ST interacts with IL11RA (physical association). coimmunoprecipitation, PMID 10504396
IL6ST physically interacts with IL11RA (physical interaction). coimmunoprecipitation, PMID 8940087